ETFBKMT
Organism: Homo sapiens
Modification: methylation
Protein name: Electron transfer flavoprotein beta subunit lysine methyltransferase

Substrates and sites (the sources may list a subunit or partner of the modifying enzyme):
1. ETFB: Lys200 [SIGNOR; PMID 25416781]; Lys203 [SIGNOR; PMID 25416781]